sperm-associated antigen 11
KEGG ortholog K28662
Symbol: SPAG11, EP2, HE2

Functional classification:
KEGG Orthology (KO) > Brite Hierarchies > Protein families: signaling and cellular processes > Transporters
Transporters > Other transporters > Pores ion channels

Genes in model organisms:
Homo sapiens (human): SPAG11B, SPAG11A
Mus musculus (house mouse): Spag11b, Spag11a
Rattus norvegicus (rat): Spag11b, Spag11bl1, Spag11a

Cross-references:
TC: 1.C.85.1.5

References:
Frohlich O et al. Organization of the human gene encoding the epididymis-specific EP2 protein variants and its relationship to defensin genes. Biol Reprod 64:1072-9 (2001) PMID:11259252
Hamil KG et al. HE2beta and HE2gamma, new members of an epididymis-specific family of androgen-regulated proteins in the human. Endocrinology 141:1245-53 (2000) PMID:10698202
